Pathway figure: Induction of cellular and humoral immunity after immunization with DNA vaccines
Paper: DNA vaccines against COVID-19: Perspectives and challenges. Marcelle Moura Silveira, et al. Life Sci. 2020 Dec 19 ;267:118919-118919. PMC7749647, F1

Caption: Induction of cellular and humoral immunity after immunization with DNA vaccines. A DNA vaccine consists of a plasmid produced in bacteria that encodes the protein of interest (an antigen) in the presence of a mammalian promoter. It is placed in a way that it reaches the cell nucleus, enabling the transcription and translation in the transfected human cells (step 1). After the plasmid uptake in vivo, the encoded protein is expressed in the host's cells, and the vaccine antigen can be then presented to antigen-presenting cells (APCs), such as dendritic cells (DCs), through the major histocompatibility complex (MHC) pathways and be presented to activate naïve T cells. CD8+ T cell immunity is predominantly activated by endogenously expressed antigens presented on MHC class I molecules (step 2a). The active CD8+ T cell stimulates the release of cytokines (e.g., interferon-gamma [IFN-γ] and tumor necrosis factor-alpha [TNF-α]) that inhibit viral replication and increase the expression of MHC I molecules. Therefore, macrophages are also activated to support cell-mediated immune responses (step 2b). However, CD4+ T helper cell activation is triggered through MHC class II from APC (step 3). In case the vaccine proteins are secreted, these targets are recognized by B cell receptors in naïve B cells, which also use MHC-II to get activated (step 4). In this immune pathway, activated B cells will produce different classes of antibodies (mainly IgG) to protect against the disease (step 5). Furthermore, immunization with DNA vaccine expresses proinflammatory cytokines and chemokines. DCs are responsible for producing IL-10, IL-12, and TNF-α that induce the cellular response by activating CD8+ T and IL-4 is involved in activating CD4+ T.
